Organism: Alteromonadales
Source: RegPrecise 3
Regulator type: Transcription factor
Regulation mode: repressor
Genomes: Pseudoalteromonas tunicata D2 (19 genes); Alteromonadales bacterium TW-7 (13 genes); Colwellia psychrerythraea 34H (14 genes); Idiomarina loihiensis L2TR (8 genes); Idiomarina baltica OS145 (7 genes); Pseudoalteromonas haloplanktis TAC125 (14 genes); Glaciecola sp. HTCC2999 (10 genes); Alteromonas macleodii 'Deep ecotype' (10 genes); Pseudoalteromonas atlantica T6c (9 genes)
Most common sites: AGACGTCT-(0)-ATACGGCA, AGACGTTT-(0)-AGACGTCT, AGATGTTT-(0)-AGACGTCT, AGACGTCT-(0)-AAACATCT, AGACGTCT-(0)-AAATGGCT, AGACGTTG-(0)-AAACGTTT

Regulated gene orthologs, most conserved first:
- metJ (S-adenosylmethionine-responsive transcriptional repressor MetJ): 9 of 9 genomes (PTD2_16516, ATW7_17923, CPS_0454, IL2465, OS145_09123, PSHAa2724, GHTCC_010100003244, MADE_03523, Patl_3956)
- metA (Homoserine O-succinyltransferase (EC 2.3.1.46)): 7 of 9 genomes (PTD2_08609, ATW7_10333, CPS_1100, PSHAa2224, GHTCC_010100000045, MADE_02861, Patl_3021)
- metT (Methionine transporter MetT, NhaC antiporter family): 7 of 9 genomes (PTD2_10704, ATW7_06968, CPS_3465, IL2378, OS145_08567, PSHAa1226, Patl_1376)
- metH (5-methyltetrahydrofolate--homocysteine methyltransferase (EC 2.1.1.13)): 6 of 9 genomes (PTD2_08619, ATW7_10323, CPS_1101, PSHAa2222, GHTCC_010100000035, MADE_02859)
- metL (Aspartokinase (EC 2.7.2.4) / Homoserine dehydrogenase (EC 1.1.1.3)): 6 of 9 genomes (PTD2_16506, ATW7_17933, CPS_0456, IL2466, OS145_09128, PSHAa2722)
- metK (S-adenosylmethionine synthetase (EC 2.5.1.6)): 6 of 9 genomes (CPS_1256, IL2215, OS145_07801, GHTCC_010100002529, MADE_03161, Patl_3331)
- metH2 (5-methyltetrahydrofolate--homocysteine methyltransferase (EC 2.1.1.13)): 5 of 9 genomes (PTD2_08614, ATW7_10328, PSHAa2223, GHTCC_010100000040, MADE_02860)
- metB (Cystathionine gamma-synthase (EC 2.5.1.48)): 4 of 9 genomes (PTD2_16511, ATW7_17928, CPS_0455, PSHAa2723)
- metR (Homocysteine-responsive transcriptional regulator of methionine metabolism, LysR family): 4 of 9 genomes (PTD2_22482, ATW7_06703, CPS_4359, PSHAa1181)
- metF-II (5,10-methylenetetrahydrofolate reductase, non-orthologous isozyme (EC 1.5.1.20)): 4 of 9 genomes (PTD2_08889, ATW7_04247, CPS_0276, PSHAa0642)
- serA (D-3-phosphoglycerate dehydrogenase (EC 1.1.1.95)): 4 of 9 genomes (CPS_1544, GHTCC_010100002789, MADE_03208, Patl_1156)
- COG0235 (Ribulose-5-phosphate 4-epimerase and related epimerases and aldolases): 3 of 9 genomes (PTD2_06859, ATW7_14626, PSHAa0286)
- COG4948 (L-alanine-DL-glutamate epimerase and related enzymes of enolase superfamily): 3 of 9 genomes (PTD2_06864, ATW7_14621, PSHAa0287)
- metF (5,10-methylenetetrahydrofolate reductase (EC 1.5.1.20)): 3 of 9 genomes (GHTCC_010100003239, MADE_03524, Patl_3955)
- thrA (Aspartokinase (EC 2.7.2.4) / Homoserine dehydrogenase (EC 1.1.1.3)): 3 of 9 genomes (GHTCC_010100002414, MADE_03328, Patl_3580)
- thrB (Homoserine kinase (EC 2.7.1.39)): 3 of 9 genomes (GHTCC_010100002419, MADE_03327, Patl_3579)
- thrC (Threonine synthase (EC 4.2.3.1)): 3 of 9 genomes (GHTCC_010100002424, MADE_03326, Patl_3578)
- PF08908 (Protein of unknown function DUF1852): 2 of 9 genomes (PTD2_14897, ATW7_00705)
- metE2 (Methionine synthase II, vitamin-B12 independent (EC 2.1.1.14)): 2 of 9 genomes (PTD2_14892, ATW7_00710)
- btuB (TonB-dependent outer membrane transporter for vitamin B12): 2 of 9 genomes (PTD2_14279, PSHAa2275)
- mtnB (Methylthioribulose-1-phosphate dehydratase (EC 4.2.1.109)): 2 of 9 genomes (PTD2_09374, PSHAa2922)
- metX (Homoserine O-acetyltransferase (EC 2.3.1.31)): 2 of 9 genomes (IL2013, OS145_04750)
- metY (O-acetylhomoserine sulfhydrylase (EC 2.5.1.49) / O-succinylhomoserine sulfhydrylase (EC 2.5.1.48)): 2 of 9 genomes (IL2014, OS145_04755)
- msrA (Peptide methionine sulfoxide reductase MsrA (EC 1.8.4.11)): 2 of 9 genomes (IL2039, OS145_04880)
- mtnK (5-methylthioribose kinase (EC 2.7.1.100)): 1 of 9 genomes (PTD2_09409)
- metE (5-methyltetrahydropteroyltriglutamate--homocysteine methyltransferase (EC 2.1.1.14)): 1 of 9 genomes (PTD2_22477)
- mtnC (2,3-diketo-5-methylthiopentyl-1-phosphate enolase-phosphatase (EC 3.1.3.77)): 1 of 9 genomes (PTD2_09379)
- mtnD (1,2-dihydroxy-3-keto-5-methylthiopentene dioxygenase (EC 1.13.11.54)): 1 of 9 genomes (PTD2_09384)
- btuD (Vitamin B12 ABC transporter, ATPase component BtuD): 1 of 9 genomes (CPS_1166)
- btuC (Vitamin B12 ABC transporter, permease component BtuC): 1 of 9 genomes (CPS_1165)
- pduO (Cob(I)alamin adenosyltransferase (EC 2.5.1.17)): 1 of 9 genomes (CPS_1164)
- btuF (Vitamin B12 ABC transporter, B12-binding component BtuF): 1 of 9 genomes (CPS_1163)
- btuB2 (TonB-dependent outer membrane transporter for vitamin B12): 1 of 9 genomes (IL2488)

Regulog: MetJ - Alteromonadales
Biological process: Methionine metabolism; Methionine biosynthesis
Effector: S-adenosylmethionine
Regulator family: MetJ
